Organism: Homo sapiens
Source: OmniPath curated transcription factor targets

Targets, with the resources that list them (3):
- MMP14 (matrix metallopeptidase 14): TRRUST; PMID 14639622
- STMN2 (stathmin 2): TRRUST; PMID 16712787
- GLI2 (GLI family zinc finger 2): TRRUST; PMID 19797115

Transcription factor: CTNNBIP1 (catenin beta interacting protein 1)
